# IFITM3
Organism: Homo sapiens
Identifier: Q01628
Protein name: Interferon-induced transmembrane protein 3

Regulation collected from pathway and interaction resources:
1. FYN (Tyrosine-protein kinase Fyn) activates IFITM3 [BioGRID, InnateDB, PhosphoSite, REACH, RLIMS-P, SIGNOR, Sparser, iPTMnet; PMID 23055554, 24627473, 26354436, 29263263, 25599080, 30687247]
2. Signalling regulators without a cited paper, each acts on IFITM3: C3 [Baccin2019]
3. FOXP3 (Forkhead box protein P3) regulates transcription of IFITM3 [HTRIdb; PMID 20554955]
4. KLF4 (Krueppel-like factor 4) represses transcription of IFITM3 [ExTRI, NTNU.Curated, TRRUST, DoRothEA confidence D; PMID 21531817]
5. SIN3A (Paired amphipathic helix protein Sin3a) induces transcription of IFITM3 [GOA; PMID 22783022]
6. SP1 (Transcription factor Sp1) induces transcription of IFITM3 [ExTRI, NTNU.Curated; PMID 12192045]
7. TEAD1 (Transcriptional enhancer factor TEF-1) induces transcription of IFITM3 [ExTRI, GEREDB, NTNU.Curated; PMID 18177740]
8. Transcription factors without a cited paper, each induces transcription of IFITM3: STAT1 [ENCODE-proximal, ORegAnno, PAZAR, DoRothEA confidence A]
9. Phosphorylation at Tyr20 by FYN [PhosphoSite, REACH, RLIMS-P, SIGNOR, Sparser; PMID 24627473, 25599080, 30687247]
10. Binding partners, no direction known: GLP1R [HINT, Lit-BM-17; PMID 23864651, 26272612]; NAMPT [Lit-BM-17, SPIKE; PMID 18486613]; REEP4 [HINT, HuRI, IntAct; PMID 33961781, 32296183]; RETREG3 [HINT, HuRI, IntAct; PMID 33961781, 32296183]

Intercellular roles and location: intracellular, peripheral, plasma membrane, receptor, transmembrane